Automatic matches of the figure's words to Homo sapiens gene names (unchecked): LOX, CYP11A1, CS, EGF, STAR, CYP11B1, HIF1A, PRX, LPA

Caption: Examples of non-stress-related peroxide signaling. The white panel (left) shows a general scheme of growth factor-triggered peroxide signaling. Binding of growth factor to receptors (green) leads to the activation of oxidases (orange) and the production of superoxide that is subsequently converted to peroxide. Certain aquaporins (dark red) facilitate the entry of peroxide into the cell where kinases (light purple), phosphatases (dark purple), and transcription factors, (dark blue) can be oxidatively activated or deactivated. Active Prxs (cyan toroid) degrade peroxides but also can be inactivated by hyperoxidation (dark toroid); Srx (light red) reactivates hyperoxidized Prxs. The magenta and purple panels convey other examples of peroxide signaling highlighted in the text. In LPA-mediated signaling (magenta, bottom), binding of LPA to its receptor (green) activates NADPH oxidase (NOX, orange), and through endocytosis, a “redoxosome” is formed. Superoxide/peroxide accumulates in the redoxosome, and it serves as a hub for modifying regulatory factors. In murine adrenal corticosteroid production (purple, top right), binding of ACTH to its receptor (green) leads to the activation of the cAMP-PKA pathway (the transcription factor cAMP response element-binding protein is denoted with an asterisk) and then phosphorylation and activation of steroidogenic acute regulatory protein (StAR); StAR makes cholesterol available for CYP11A1- and CYP11B1-catalyzed conversion via 11-deoxycorticosterone (DOC) to corticosterone (CS) and also produces superoxide from which superoxide dismutase (SOD) produces peroxide. The peroxide increasingly inactivates PrxIII and after further buildup initiates a negative feedback loop by activating p38, which in turn suppresses the synthesis of StAR.
Paper: Tuning of Peroxiredoxin Catalysis for Various Physiological Roles. Arden Perkins, et al. Biochemistry. 2014 Dec 16;53(49):7693-7705. PMC4270387, Figure 1
Pathway figure: Examples of non-stress-related peroxide signaling
